Organism: Homo sapiens
Source: CollecTRI2
Regulator class: DNA-binding transcription factor
Content: signed links from curated resources and from text mining of abstracts (ExTRI2); counts in brackets are statements of an increase or a decrease

Activated targets (10):
- SF3A3 (splicing factor 3a subunit 3): ExTRI2 (2 up, 0 down); PMID 35248043
- PNO1 (partner of NOB1 homolog): ExTRI2; PMID 35870038
- EIF4EBP1 (eukaryotic translation initiation factor 4E binding protein 1): ExTRI2; PMID 35228525
- DTL (denticleless E3 ubiquitin protein ligase adapter): ExTRI2, NTNU Curated; PMID 18213392
- COX10 (cytochrome c oxidase assembly factor heme A:farnesyltransferase COX10): ExTRI2; PMID 34381702
- KIT (KIT proto-oncogene, receptor tyrosine kinase): ExTRI2; PMID 30582655, 35216394
- MMP2 (matrix metallopeptidase 2): ExTRI2; PMID 31301415
- CCT2 (chaperonin containing TCP1 subunit 2): ExTRI2; PMID 38166853
- PFKFB4 (6-phosphofructo-2-kinase/fructose-2,6-biphosphatase 4): ExTRI2; PMID 32299611
- BDH1 (3-hydroxybutyrate dehydrogenase 1): ExTRI2 (2 up, 0 down); PMID 28085920

Repressed targets (32):
- MIR22HG (MIR22 host gene): ExTRI2 (0 up, 3 down); PMID 32094308
- MIR193A (microRNA 193a): ExTRI2 (0 up, 4 down); PMID 30582655, 25545504
- RBBP4 (RB binding protein 4, chromatin remodeling factor): ExTRI2, HTRI, TFactS, GEREDB, NTNU Curated, DoRothEA_A (0 up, 5 down); PMID 12909625
- STAG3 (STAG3 cohesin complex component): ExTRI2, NTNU Curated (0 up, 6 down); PMID 16236716, 23880518
- E2F1 (E2F transcription factor 1): ExTRI2, TRRUST, TFactS, NTNU Curated, DoRothEA_A (0 up, 9 down); PMID 18562691, 27548379, 35844791
- SMC1A (structural maintenance of chromosomes 1A): NTNU Curated; PMID 23880518
- CDKN2A (cyclin dependent kinase inhibitor 2A): ExTRI2; PMID 18366140
- UXT (ubiquitously expressed prefoldin like chaperone): ExTRI2, TFactS, GEREDB (0 up, 3 down); PMID 12909625
- AKT1 (AKT serine/threonine kinase 1): ExTRI2 (1 up, 2 down); PMID 34339800, 25944088
- H19 (H19 imprinted maternally expressed transcript): TFactS, NTNU Curated (0 up, 2 down); PMID 15985428
- BRCA1 (BRCA1 DNA repair associated): ExTRI2, HTRI, TRRUST, TFactS, NTNU Curated, DoRothEA_A (0 up, 12 down); PMID 12909625, 19466541, 17096023, 25319390, 17663789
- KIFBP (kinesin family binding protein): TRRUST, NTNU Curated (0 up, 2 down); PMID 23593430
- WDR77 (WD repeat domain 77): ExTRI2 (0 up, 2 down); PMID 27274086
- CDKN2B (cyclin dependent kinase inhibitor 2B): ExTRI2; PMID 23593430
- IL13 (interleukin 13): ExTRI2, TRRUST, CytReg (1 up, 3 down); PMID 22981205
- LCN2 (lipocalin 2): ExTRI2 (1 up, 1 down); PMID 32692467
- CASP3 (caspase 3): ExTRI2; PMID 31301415
- SLC25A31 (solute carrier family 25 member 31): ExTRI2; PMID 18667754
- SMC1B (structural maintenance of chromosomes 1B): ExTRI2, NTNU Curated (0 up, 4 down); PMID 16236716, 23880518
- RBBP8 (RB binding protein 8, endonuclease): ExTRI2, TFactS, NTNU Curated, DoRothEA_A (0 up, 3 down); PMID 12909625
- PTGS1 (prostaglandin-endoperoxide synthase 1): TFactS; PMID 10998368
- LINC01436 (long independently transcribed non-coding RNA 1436): ExTRI2; PMID 30614188
- DUSP1 (dual specificity phosphatase 1): ExTRI2 (0 up, 2 down); PMID 34339800
- STAT3 (signal transducer and activator of transcription 3): ExTRI2; PMID 36406089
- E2F3 (E2F transcription factor 3): ExTRI2; PMID 25944088
- CYC1 (cytochrome c1): ExTRI2, TRRUST; PMID 10998368
- DEPDC5 (DEP domain containing 5, GATOR1 subcomplex subunit): DoRothEA_A
- CBX5 (chromobox 5): ExTRI2, TFactS, NTNU Curated (0 up, 3 down); PMID 12909625
- APAF1 (apoptotic peptidase activating factor 1): ExTRI2, TRRUST, TFactS, NTNU Curated, DoRothEA_A (0 up, 6 down); PMID 17600109
- RELA (RELA proto-oncogene, NF-kB subunit): ExTRI2; PMID 32042800
- CCNB2 (cyclin B2): ExTRI2, NTNU Curated (0 up, 2 down); PMID 12771133
- MDM2 (MDM2 proto-oncogene): ExTRI2 (0 up, 2 down); PMID 28925402

Targets with no sign in the literature, given a positive sign by the database's default rules (32):
- BRD7 (bromodomain containing 7): ExTRI2, TRRUST, GEREDB, NTNU Curated; PMID 16792505
- CAMTA2 (calmodulin binding transcription activator 2): HTRI; PMID 12909625
- CDC27 (cell division cycle 27): ExTRI2; PMID 28657656
- CDKN1C (cyclin dependent kinase inhibitor 1C): ExTRI2; PMID 28657656
- CHEK2 (checkpoint kinase 2): HTRI; PMID 12909625
- DCTN4 (dynactin subunit 4): HTRI; PMID 12909625
- DDX11 (DEAD/H-box helicase 11): HTRI; PMID 12909625
- DHPS (deoxyhypusine synthase): HTRI; PMID 12909625
- DNMT1 (DNA methyltransferase 1): ExTRI2; PMID 28657656
- EFNA5 (ephrin A5): HTRI; PMID 12909625
- EN1 (engrailed homeobox 1): ExTRI2; PMID 38153509
- FNTB (farnesyltransferase, CAAX box, subunit beta): HTRI; PMID 12909625
- GJA1 (gap junction protein alpha 1): ExTRI2; PMID 28085920
- GRIK1 (glutamate ionotropic receptor kainate type subunit 1): HTRI; PMID 12909625
- HDAC1 (histone deacetylase 1): ExTRI2; PMID 28657656
- KDM3A (lysine demethylase 3A): HTRI; PMID 12909625
- MCM3 (minichromosome maintenance complex component 3): HTRI; PMID 12909625
- METTL2B (methyltransferase 2B, tRNA N3-cytidine): HTRI; PMID 12909625
- NEK11 (NIMA related kinase 11): HTRI; PMID 12909625
- PBX1 (PBX homeobox 1): ExTRI2; PMID 35216394
- PRKAR1A (protein kinase cAMP-dependent type I regulatory subunit alpha): HTRI; PMID 12909625
- RAD51AP1 (RAD51 associated protein 1): HTRI; PMID 12909625
- RECQL (RecQ like helicase): HTRI; PMID 12909625
- RYR2 (ryanodine receptor 2): HTRI; PMID 12909625
- SRSF1 (serine and arginine rich splicing factor 1): HTRI; PMID 12909625
- TEX12 (testis expressed 12): ExTRI2, NTNU Curated; PMID 15936277
- TFF1 (trefoil factor 1): HTRI; PMID 12909625
- WDR36 (WD repeat domain 36): HTRI; PMID 12909625
- ZNF350 (zinc finger protein 350): NTNU Curated; PMID 20713352
- ZNF43 (zinc finger protein 43): HTRI; PMID 12909625
- ZNF451 (zinc finger protein 451): HTRI; PMID 12909625
- ZNF83 (zinc finger protein 83): HTRI; PMID 12909625

Regulator: E2F6 (E2F transcription factor 6)
